SMC4: pathway-derived functional interactions
Reactome functional interaction network. Organism: Homo sapiens.

- SMC4 acts on [activation, same complex, shared input] H4C1.
- SMC4 is acted on by [activation] AURKB.
- SMC4 is acted on by [catalysis] CCNB1, CCNB2, CDK1, CSNK2A1, CSNK2A2, CSNK2B.
- SMC4 is acted on by [expression control] NFKB1.
- SMC4 is functionally linked, without direction, to [same complex, same reaction, shared input] RB1.
- SMC4 is functionally linked, without direction, to [same complex, shared input] MCPH1, NCAPD3, NCAPG2, NCAPH2, PLK1, SET, SMC2.
- SMC4 is functionally linked, without direction, to [same complex] NCAPD2, NCAPG, NCAPH.